MNXR131440: endothelin-converting enzyme 1

Reaction: Peptide + L-phenylalanyl-L-leucine = Peptide E + H2O
Not balanced or not checked.
Compounds:
- Peptide (MNXM1104003; sabiorkM:2562), C4H6N2O3*2, charge 0, SMILES [*]C(N)C(=O)NC([*])C(=O)O
- L-phenylalanyl-L-leucine (MNXM730738; chebi:190710), C15H22N2O3, charge 0, SMILES CC(C)C[C@H](NC(=O)[C@@H]([NH3+])CC1=CC=CC=C1)C(=O)[O-]
- Peptide E (MNXM168844; sabiorkM:27907)
- H2O (WATER; mnx:WATER), H2O, charge 0, SMILES [H]O[H]
EC numbers: 3.4.24.71 (endothelin-converting enzyme 1)

The same reaction in each source database:
- SABIO-RK 12681: H2O + Peptide E = Peptide + Phe-Leu
